Progression on the Roles and Mechanisms of Tumor-Infiltrating T Lymphocytes in Patients With Hepatocellular Carcinoma
Progression on the Roles and Mechanisms of Tumor-Infiltrating T Lymphocytes in Patients With Hepatocellular Carcinoma. Xiaoqin Zheng, et al. Front Immunol. 2021;12:729705. PMC8462294, F2

Critical signaling pathways related to TILs in HCC, including TGF-β, STAT3, Wnt/β-catenin, NF-κB, HIF-1, and Notch pathway.

Possible Homo sapiens genes, matched automatically to the figure's text: CTNNB1, STAT3, CD4, FOXP3
Possible Mus musculus genes, matched automatically to the figure's text: Ctnnb1, Stat3, Cd4, Foxp3
